MNXR187997: reaction in the MetaNetX namespace

Reaction: all-trans-4,4'-diapolycopene-4,4'-dial + H2O = 4',4'-dihydroxy-4,4'-diapolycopen-4-al
Mass and charge balanced.
Compounds:
- all-trans-4,4'-diapolycopene-4,4'-dial (MNXM4352; chebi:62450), C30H36O2, charge 0, SMILES C/C(C=O)=C\C=C\C(C)=C\C=C\C(C)=C\C=C\C=C(C)\C=C\C=C(C)\C=C\C=C(/C)C=O
- H2O (WATER; mnx:WATER), H2O, charge 0, SMILES [H]O[H]
- 4',4'-dihydroxy-4,4'-diapolycopen-4-al (MNXM818650; metacycM:CPD-20455), C30H38O3, charge 0, SMILES C/C(C=O)=C\C=C\C(C)=C\C=C\C(C)=C\C=C\C=C(C)\C=C\C=C(C)\C=C\C=C(/C)C(O)O

The same reaction in each source database:
- MetaCyc RXN-18992: 4',4'-dihydroxy-4,4'-diapolycopen-4-al => 4,4'-diapolycopen-4,4'-dial + H2O
- ModelSEED rxn48431: 4',4'-dihydroxy-4,4'-diapolycopen-4-al = H2O + 4,4'-Diapolycopenedial
